Subunit: CA4
Organism: Homo sapiens

Complexes listed under this subunit:
- CA4 x2 [PDB; PDB:5jn9, PDB:3f7b, PDB:5jn8, PDB:5ipz, PDB:5jnc, PDB:5ku6, PDB:5jna, PDB:3f7u]